Pathway figure: Sub 1 nm Poly(acrylic acid)-Capped Copper Nanoparticles for the Synthesis of 1,2,3-Triazole Compounds
Paper: Sub 1 nm Poly(acrylic acid)-Capped Copper Nanoparticles for the Synthesis of 1,2,3-Triazole Compounds. Tamilselvan Abiraman, et al. ACS Omega. 2020 Apr 14;5(14):7815-7822. PMC7160833, Scheme 1

Caption: . Mechanistic Pathway for the Formation of PAACC NPs.
